MNXR102428: Acetolactate synthase (step 1)

Reaction: CO2 + 2-(1-hydroxyethyl)thiamine diphosphate = H(+) + pyruvate + thiamine diphosphate
Mass and charge balanced.
Compounds:
- CO2 (MNXM13; chebi:16526), CO2, charge 0, SMILES O=C=O
- 2-(1-hydroxyethyl)thiamine diphosphate (MNXM1705; chebi:58939), C14H20N4O8P2S, charge -2, SMILES CC1=NC(N)=C(C[N+]2=C(C(C)O)SC(CCOP(=O)([O-])OP(=O)([O-])[O-])=C2C)C=N1
- H(+) (MNXM1; mnx:PROTON), H, charge 1, SMILES [H+]
- pyruvate (MNXM23; chebi:15361), C3H3O3, charge -1, SMILES CC(=O)C(=O)[O-]
- thiamine diphosphate (MNXM256; chebi:58937), C12H16N4O7P2S, charge -2, SMILES CC1=NC(N)=C(C[N+]2=CSC(CCOP(=O)([O-])OP(=O)([O-])[O-])=C2C)C=N1
EC numbers: 1.2.4.1 (pyruvate dehydrogenase (acetyl-transferring)); 2.2.1.6 (acetolactate synthase); 4.1.1.1 (pyruvate decarboxylase)

The same reaction in each source database:
- BiGG ACLSa (Acetolactate synthase (step 1)): CO2 CO2 + 2-(alpha-Hydroxyethyl)thiamine diphosphate = H+ + Pyruvate + Thiamine diphosphate
- BiGG PDHam1hi (Pyruvate dehydrogenase (acetyl-transferring)): 2-(alpha-Hydroxyethyl)thiamine diphosphate + CO2 CO2 = H+ + Pyruvate + Thiamine diphosphate
- BiGG PDHam1m (Pyruvatedehydrogenase(lipoamide)): CO2 CO2 + 2-(alpha-Hydroxyethyl)thiamine diphosphate = Pyruvate + Thiamine diphosphate
- BiGG PDHam1mi (Pyruvate dehydrogenase (lipoamide), mitochondrial irreversible): CO2 CO2 + 2-(alpha-Hydroxyethyl)thiamine diphosphate = H+ + Pyruvate + Thiamine diphosphate
- KEGG R00014 (pyruvate:thiamin diphosphate acetaldehydetransferase (decarboxylating)): Pyruvate + Thiamin diphosphate <=> 2-(alpha-Hydroxyethyl)thiamine diphosphate + CO2
- MetaCyc RXN-12583 (pyruvate:thiamin diphosphate acetaldehydetransferase (decarboxylating)): H+ + pyruvate + thiamine diphosphate => 2-(alpha-hydroxyethyl)thiamine diphosphate + CO2
- SABIO-RK 6479: CO2 + 2-(alpha-Hydroxyethyl)thiamine diphosphate = Pyruvate + Thiamine diphosphate
- ModelSEED rxn00011 (pyruvate:thiamin diphosphate acetaldehydetransferase (decarboxylating); R00014; pyruvate dehydrogenase E1 component alpha subunit; pyruvate:thiamin diphosphate acetaldehydetransferase): CO2 + 2-Hydroxyethyl-ThPP = Pyruvate + TPP + H+
- ModelSEED rxn31360 (pyruvate dehydrogenase E1 component alpha subunit, chloroplast; R_R00014_m; pyruvate dehydrogenase E1 component alpha subunit; pyruvate:thiamin diphosphate acetaldehydetransferase; pyruvate:thiamin diphosphate acetaldehydetransferase (decarboxylating)): Pyruvate + TPP + H+ = CO2 + 2-Hydroxyethyl-ThPP
- ModelSEED rxn31361 (pyruvate dehydrogenase E1 component alpha subunit, chloroplast; R_R00014_p; pyruvate dehydrogenase E1 component alpha subunit; pyruvate:thiamin diphosphate acetaldehydetransferase; pyruvate:thiamin diphosphate acetaldehydetransferase (decarboxylating)): Pyruvate + TPP + H+ = CO2 + 2-Hydroxyethyl-ThPP
- VMH HMR_8746: h + Pyruvate + Thiamine diphosphate => Carbon dioxide + 2-(a-Hydroxyethyl)thiamine diphosphate
